Kinetic measurements of one enzymatic reaction
Spinacia oleracea: 3-hydroxyoctanoyl-[acyl-carrier-protein] dehydratase (EC 4.2.1.59). Source: Purification and characterizations of beta-Ketoacyl-[acyl-carrier-protein] reductase, beta-hydroxyacyl-[acyl-carrier-protein] dehydrase, and enoyl-[acyl-carrier-protein] reductase from Spinacia oleracea leaves (PMID 6756317).
  - reverse direction; tissue leaf; 25 °C; Km(trans-Hex-2-enoyl-[acp]) 6.2e-06 M, concentration(trans-Hex-2-enoyl-[acp]) 0 to 1.7e-05 M, concentration(unknown compound) 0.000105 mg/ml, Vmax 0.0008783 mol s^-1 g^-1

Reaction: (R)-3-Hydroxyhexanoyl-[acp] <-> H2O + trans-Hex-2-enoyl-[acp] (SABIO-RK)